A KEGG ortholog group

Pathways
  Quorum sensing (map02024)

Functional classification
  KEGG Orthology (KO) > Brite Hierarchies > Protein families: genetic information processing > Transcription factors
  Transcription factors > Prokaryotic type > Helix-turn-helix > Other families

Name of this ortholog: HTH-type transcriptional regulator, quorum sensing regulator NprR
KEGG ortholog K20480
Symbol: nprR, nprA

Cross-references
  COG: COG1396

References
  Rocha J et al. Evolution and some functions of the NprR-NprRB quorum-sensing system in the Bacillus cereus group. Appl Microbiol Biotechnol 94:1069-78 (2012) doi:10.1007/s00253-011-3775-4
